Type: synthetic organic

Targets:
transforming growth factor beta receptor 1 [TGFBR1] (inhibitor, inhibition; pIC50 7.1; human; PMID 16539403)
transforming growth factor beta receptor 2 [TGFBR2] (inhibitor, inhibition; pIC50 6.4; human; PMID 16539403)
ZAK sterile alpha motif and leucine zipper containing kinase AZK [MAP3K20] (inhibitor, inhibition; pIC50 6.2; human; PMID 16539403)

Ligand: compound 15b [PMID: 16539403]